MNXR205415: reaction in the MetaNetX namespace

Reaction: (S)-carnitine (MNXM1105736) [side 1] + Heneicosanoylcarnitine (MNXM744580) [side 2] = (S)-carnitine (MNXM1105736) [side 2] + Heneicosanoylcarnitine (MNXM744580) [side 1]
Mass and charge balanced. Transport between compartments.

The same reaction in each source database:
- VMH HMR_2700: L-Carnitine [cytosol] + Heneicosanoylcarnitine [mitochondrion] => L-Carnitine [mitochondrion] + Heneicosanoylcarnitine [cytosol]
- VMH HMR_2849: L-Carnitine [cytosol] + Heneicosanoylcarnitine [endoplasmic reticulum] => L-Carnitine [endoplasmic reticulum] + Heneicosanoylcarnitine [cytosol]
